# RAG1
Organism: Homo sapiens

Complexes listed under this subunit:
- RAG1-RAG2 tetramer complex: RAG1, RAG2 [CORUM, Compleat, KEGG-MEDICUS; PMID 9094713, 10373515]